Ortholog: vesicle-associated membrane protein 3
KEGG ortholog K13505
Symbol: VAMP3

Pathways
* SNARE interactions in vesicular transport (map04130)
* Phagosome (map04145)

Functional classification
* KEGG Orthology (KO) > Brite Hierarchies > Protein families: genetic information processing > Membrane trafficking
* Membrane trafficking > SNARE > VAMP, Ykt6, Sec22 (R) > VAMP

Genes in model organisms
* Homo sapiens (human): VAMP3
* Mus musculus (house mouse): Vamp3
* Rattus norvegicus (rat): Vamp3
* Danio rerio (zebrafish): vamp3

References
* Gerst JE. SNAREs and SNARE regulators in membrane fusion and exocytosis. Cell Mol Life Sci 55:707-34 (1999) doi:10.1007/s000180050328
